Pathway figure: Does Inhibition of Glycogen Synthase Kinase Protect in Mice?
Paper: Does Inhibition of Glycogen Synthase Kinase Protect in Mice?. Elizabeth Murphy, et al. Circ Res. ;103(3):226-228. PMC2617729, F1

Caption: Nishino et al () raise two questions: 1) whether inhibition of GSK is required for protection in mice, and 2) whether inhibition of GSK is protective in mouse hearts. Pre- and Post-conditioning activate a number of redundant signaling pathways that lead to inhibition of MPT. The relative importance of different pathways may vary depending on the model and species. Previous studies () have suggested that inhibition of GSK is a major signaling pathway that results in inhibition of MPT; this is illustrated with the large arrow. However other pathways exist and it is not surprising that under different conditions that these pathways can dominate. Also transgenic mice may have alterations in these signaling pathways that can alter the response. Based on the number of redundant pathways, it is not surprising that conditions occur where a particular kinase is not required for protection. However, Nishino et al () also report that direct inhibition of GSK was not protective in mouse. This result is surprising since GSK inhibitors protect in other species. This result also conflicts with recent report by Gomez et al () who found that inhibitors of GSK reduced infarct size in mouse heart.
